MNXR136578: pyrimidine-nucleoside phosphorylase

Reaction: alpha-D-ribose 1-phosphate + cytosine = 2'-deoxycytidine + phosphate
Not balanced or not checked.
Compounds:
- alpha-D-ribose 1-phosphate (MNXM1103205; chebi:57720), C5H9O8P, charge -2, SMILES O=P([O-])([O-])O[C@H]1O[C@H](CO)[C@@H](O)[C@H]1O
- cytosine (MNXM761; chebi:16040), C4H5N3O, charge 0, SMILES NC1=NC(=O)NC=C1
- 2'-deoxycytidine (MNXM704; chebi:15698), C9H13N3O4, charge 0, SMILES NC1=NC(=O)N([C@H]2C[C@H](O)[C@@H](CO)O2)C=C1
- phosphate (MNXM9; chebi:43474), HO4P, charge -2, SMILES [H]OP(=O)([O-])[O-]

The same reaction in each source database:
- ModelSEED rxn11259 (pyrimidine-nucleoside phosphorylase; rll_313): Phosphate + Deoxycytidine = Cytosine + Ribose 1-phosphate
